Iron-sulfur cluster biosynthesis in Haemophilus influenzae (strain PittGG)

Class: Cofactor biosynthesis

Member: Cysteine desulfurase IscS, gene iscS (CGSHiGG_04700), UniProt A5UGI1, EC 2.8.1.7
  (sulfur carrier)-H + L-cysteine = (sulfur carrier)-SH + L-alanine [RHEA:43892]
  Cofactors: pyridoxal 5'-phosphate
  Location: Cytoplasm
  Function: Master enzyme that delivers sulfur to a number of partners involved in Fe-S cluster assembly, tRNA modification or cofactor biosynthesis. Catalyzes the removal of elemental sulfur atoms from cysteine to produce alanine. Functions as a sulfur delivery protein for Fe-S cluster synthesis onto IscU, an Fe-S scaffold assembly protein, as well as other S acceptor proteins.
  Evidence for the pathway: by sequence model
